Flucloxacillin Drug Metabolism Action Pathway (SMP0142761)

Organism: Homo sapiens
Category: Metabolite Pathway / Drug Action

Compounds and other labels in the diagram:
Flucloxacillin